POU5F1 (POU class 5 homeobox 1)
Homo sapiens, OmniPath curated transcription factor targets

Targets, with the resources that list them (105):
- ADORA1 (adenosine A1 receptor): ENCODE-distal
- AKT1 (AKT serine/threonine kinase 1): CollecTRI, ExTRI, GEREDB, NTNU.Curated, SIGNOR; PMID 20683952, 23041284
- ALOX5AP (arachidonate 5-lipoxygenase activating protein): ENCODE-distal
- ANK1 (ankyrin 1): DoRothEA, ENCODE-distal, JASPAR, ReMap
- ANKRD30BL (ankyrin repeat domain 30B like): ENCODE-proximal
- ARHGAP24 (Rho GTPase activating protein 24): ENCODE-distal
- ASB2 (ankyrin repeat and SOCS box containing 2): ENCODE-distal
- ATP13A4 (ATPase 13A4): ENCODE-distal
- BIN1 (bridging integrator 1): ENCODE-distal
- BMP4 (bone morphogenetic protein 4): CollecTRI, DoRothEA, ExTRI, NTNU.Curated, SIGNOR, TRRUST; PMID 17068183
- CACNA1E (calcium voltage-gated channel subunit alpha1 E): ENCODE-distal
- CACNG1 (calcium voltage-gated channel auxiliary subunit gamma 1): ENCODE-distal
- CD82 (CD82 molecule): ENCODE-distal
- CDH11 (cadherin 11): ENCODE-distal
- CDH15 (cadherin 15): ENCODE-distal
- CDK15 (cyclin dependent kinase 15): ENCODE-distal
- CDKN1A (cyclin dependent kinase inhibitor 1A): CollecTRI, DoRothEA, ExTRI, NTNU.Curated, Pavlidis2021, SIGNOR, TRRUST; PMID 19968627, 22480685
- CDX2 (caudal type homeobox 2): CollecTRI, DoRothEA, ExTRI, GEREDB, HOCOMOCO, NTNU.Curated, Pavlidis2021, SIGNOR, TRRUST; PMID 14990861, 17068183, 23743205
- CKM (creatine kinase, M-type): ENCODE-distal
- CRIPTO (cripto, EGF-CFC family member): CollecTRI, DoRothEA, ExTRI, GEREDB, HOCOMOCO, NTNU.Curated, SIGNOR, TRRUST; PMID 16846370, 17068183, 20549704, 21083502
- CRTAM (cytotoxic and regulatory T cell molecule): ENCODE-distal
- CYTIP (cytohesin 1 interacting protein): ENCODE-distal
- DDC (dopa decarboxylase): CollecTRI, DoRothEA, TRRUST; PMID 9602135
- DDR2 (discoidin domain receptor tyrosine kinase 2): ENCODE-distal
- DKK1 (dickkopf Wnt signaling pathway inhibitor 1): CollecTRI, DoRothEA, ExTRI, NTNU.Curated, SIGNOR, TRRUST; PMID 17068183
- DLX5 (distal-less homeobox 5): CollecTRI, DoRothEA, NTNU.Curated, SIGNOR, TRRUST; PMID 17068183
- DMPK (DM1 protein kinase): ENCODE-distal
- DNMT1 (DNA methyltransferase 1): CollecTRI, Pavlidis2021, SIGNOR; PMID 22795133, 30140294
- DOK7 (docking protein 7): ENCODE-distal
- EBF3 (EBF transcription factor 3): ENCODE-distal
- EOMES (eomesodermin): CollecTRI, DoRothEA, NTNU.Curated, SIGNOR, TRRUST; PMID 17068183
- EVI2B (ecotropic viral integration site 2B): ENCODE-distal
- FANCA (FA complementation group A): ENCODE-distal
- FANK1 (fibronectin type III and ankyrin repeat domains 1): ENCODE-proximal
- FGF4 (fibroblast growth factor 4): CollecTRI, DoRothEA, ExTRI, GEREDB, NTNU.Curated, Pavlidis2021, TFactS, TRRUST; PMID 10801796, 12488456, 12514105, 12841847, 16077994, 1723621, 17564582, 18676852 and 5 more
- FMOD (fibromodulin): ENCODE-distal
- GADD45A (growth arrest and DNA damage inducible alpha): CollecTRI, DoRothEA, TRRUST; PMID 11704867
- GATA6 (GATA binding protein 6): CollecTRI, DoRothEA, NTNU.Curated, Pavlidis2021, SIGNOR, TRRUST; PMID 14990861, 17068183, 22795133
- GFOD1 (Gfo/Idh/MocA-like oxidoreductase domain containing 1): ENCODE-distal
- GFRA1 (GDNF family receptor alpha 1): ENCODE-distal
- GNPDA2 (glucosamine-6-phosphate deaminase 2): ENCODE-distal
- GPR65 (G protein-coupled receptor 65): ENCODE-distal
- GRAMD2B (GRAM domain containing 2B): ENCODE-distal
- HLX (H2.0 like homeobox): CollecTRI, DoRothEA, NTNU.Curated, SIGNOR, TRRUST; PMID 17068183
- HOXC5 (homeobox C5): ENCODE-distal
- HOXC6 (homeobox C6): ENCODE-distal
- ID2 (inhibitor of DNA binding 2): CollecTRI, DoRothEA, JASPAR, NTNU.Curated, SIGNOR, TRRUST; PMID 17068183
- IL7 (interleukin 7): ENCODE-distal
- ITGA6 (integrin subunit alpha 6): CollecTRI, DoRothEA, TRRUST; PMID 22311737
- ITGA7 (integrin subunit alpha 7): ENCODE-distal
- JCHAIN (joining chain of multimeric IgA and IgM): ENCODE-distal
- KISS1 (KiSS-1 metastasis suppressor): ENCODE-distal
- L1TD1 (LINE1 type transposase domain containing 1): CollecTRI, DoRothEA, TRRUST; PMID 22162396
- LAMA2 (laminin subunit alpha 2): ENCODE-distal
- LEFTY1 (left-right determination factor 1): CollecTRI, DoRothEA, ExTRI, GEREDB, IntAct, NTNU.Curated, Pavlidis2021, SIGNOR, TRRUST; PMID 16954384, 17068183
- LZTS1 (leucine zipper tumor suppressor 1): ENCODE-distal
- MAB21L1 (mab-21 like 1): ENCODE-distal
- MEF2C (myocyte enhancer factor 2C): ENCODE-distal
- MMP19 (matrix metallopeptidase 19): ENCODE-distal
- MSC (musculin): ENCODE-distal
- MTRNR2L1 (MT-RNR2 like 1 (pseudogene)): ENCODE-proximal
- MYBPH (myosin binding protein H): ENCODE-distal
- MYL2 (myosin light chain 2): ENCODE-distal
- MYOG (myogenin): ENCODE-distal
- NANOG (Nanog homeobox): CollecTRI, DoRothEA, ExTRI, HOCOMOCO, NTNU.Curated, Pavlidis2021, SIGNOR, TFactS, TRRUST; PMID 15860457, 17068183, 17272500, 18338330, 18537119, 18662995, 18687992, 19522013 and 2 more
- NANOGP1 (Nanog homeobox pseudogene 1): KEGG
- NANOGP8 (Nanog homeobox retrogene P8): KEGG
- NEB (nebulin): ENCODE-distal
- NLE1 (notchless homolog 1): ENCODE-proximal
- PADI2 (peptidyl arginine deiminase 2): ENCODE-distal
- PDGFRA (platelet derived growth factor receptor alpha): CollecTRI, ENCODE-distal, ExTRI, NTNU.Curated, Pavlidis2021; PMID 8662786
- PFN2 (profilin 2): ENCODE-distal
- PLEK (pleckstrin): ENCODE-distal
- PLEKHA6 (pleckstrin homology domain containing A6): ENCODE-distal
- PMF1 (polyamine modulated factor 1): ENCODE-proximal
- POSTN (periostin): ENCODE-distal
- PPFIA4 (PPFI scaffold protein A4): ENCODE-distal
- PRRX1 (paired related homeobox 1): ENCODE-distal
- PRUNE2 (prune homolog 2 with BCH domain): ENCODE-distal
- PTGIR (prostaglandin I2 receptor): ENCODE-distal
- PTPRB (protein tyrosine phosphatase receptor type B): ENCODE-distal
- RDH5 (retinol dehydrogenase 5): ENCODE-distal
- RND3 (Rho family GTPase 3): ENCODE-distal
- RTN2 (reticulon 2): ENCODE-distal
- RUFY3 (RUN and FYVE domain containing 3): ENCODE-distal
- SEMA6A (semaphorin 6A): CollecTRI, DoRothEA, TRRUST; PMID 17671748
- SERPINB10 (serpin family B member 10): ENCODE-distal
- SGPP2 (sphingosine-1-phosphate phosphatase 2): ENCODE-distal
- SHOX (SHOX homeobox): ENCODE-distal
- SNX16 (sorting nexin 16): ENCODE-proximal
- SOX2 (SRY-box transcription factor 2): CollecTRI, DoRothEA, ExTRI, IntAct, KEGG, NTNU.Curated, Pavlidis2021, ReMap, SIGNOR, TFactS, TRRUST; PMID 12136102, 15988017, 17068183, 17324942, 20505756
- SPP1 (secreted phosphoprotein 1): CollecTRI, DoRothEA, ExTRI, GEREDB, NTNU.Curated, TFactS, TRRUST; PMID 11891324, 9649510
- STAP1 (signal transducing adaptor family member 1): ENCODE-distal
- TAGLN (transgelin): ENCODE-distal
- TBX18 (T-box transcription factor 18): CollecTRI, DoRothEA, NTNU.Curated, SIGNOR, TRRUST; PMID 17068183
- TBXT (T-box transcription factor T): CollecTRI, DoRothEA, TRRUST; PMID 17068183
- TESPA1 (thymocyte expressed, positive selection associated 1): ENCODE-distal
- TFEC (transcription factor EC): ENCODE-distal
- TGFBI (transforming growth factor beta induced): ENCODE-distal
- THY1 (Thy-1 cell surface antigen): CollecTRI, DoRothEA, ExTRI, NTNU.Curated, SIGNOR, TRRUST; PMID 17068183
- TMT1B (thiol methyltransferase 1B): ENCODE-distal
- TRIM55 (tripartite motif containing 55): ENCODE-distal
- UNC45B (unc-45 myosin chaperone B): ENCODE-proximal
- ZFP42 (ZFP42 zinc finger protein): CollecTRI, DoRothEA, ExTRI, NTNU.Curated, Pavlidis2021, SIGNOR, TRRUST; PMID 16714766, 17068183, 7945330, 9528758
- ZMYND8 (zinc finger MYND-type containing 8): DoRothEA, ENCODE-distal, ReMap
